microRNA: hsa-miR-383-3p
Species: Mus musculus
Database: miRTarBase
Content: experimentally tested microRNA to target interactions; genes are those of the organism named

Weak evidence from HITS-CLIP聽, PMID 24038734 (1):
Slc35e2
